CcpB regulon
Streptococcus agalactiae 2603V/R, RegPrecise 3

Biological process: Sugar utilization
Regulator family: LacI
Regulator locus tag: SAG0784
Regulog: CcpB - Streptococcaceae
Regulator type: Transcription factor
Regulation mode: repressor
Size: 2 genes in 1 operons
Method: comparative genomics reconstruction; positions are relative to the first gene's start codon

Regulated operons:
- ywbB-ccpB. Site: ATGGAACGGGTTCCAG at -53 (score 6). Genes: ywbB (SAG0783): Predicted sugar phosphate hydrolase, HAD superfamily; ccpB (SAG0784): Sugar utilization transcriptional regulator CcpB, LacI family.
